Type: synthetic organic

Targets:
1. diacylglycerol lipase α [DAGLA] (inhibitor, inhibition; pIC50 8.9; human; PMID 27992221)
2. diacylglycerol lipase α [DAGLA] (inhibitor, inhibition; pIC50 8.2; human; PMID 26668358)
3. diacylglycerol lipase β [DAGLB] (inhibitor, inhibition; pIC50 8.6; human; PMID 26668358)

Ligand: DH376